CDP-diacylglycerol biosynthesis in Pseudomonas putida (strain ATCC 700007 / DSM 6899 / JCM 31910 / BCRC 17059 / LMG 24140 / F1)

Class: Phospholipid metabolism

Sub-pathway: CDP-diacylglycerol from sn-glycerol 3-phosphate
Step 1 of 3: Glycerol-3-phosphate acyltransferase, gene plsB (Pput_4203), UniProt A5W867, EC 2.3.1.15
  sn-glycerol 3-phosphate + an acyl-CoA = a 1-acyl-sn-glycero-3-phosphate + CoA [RHEA:15325]
  Location: Cell inner membrane; Peripheral membrane protein; Cytoplasmic side
  Evidence for the pathway: by sequence model
